Mmrn1 (MGI:MGI:1918195)
GO-CAM causal activity model. Organism: Mus musculus.

Activities:
1. cell adhesion mediator activity, enabled by Mmrn1 [PMID 33179420]
   part of: platelet aggregation [PMID 33179420]

Gene products: Mmrn1